Rgs17 (MGI:MGI:1927469)
GO-CAM causal activity model. Organism: Mus musculus.

Annotated activities:
- Rgs17 has GTPase activator activity [PMID 11342430]
- Rgs17 acts causally upstream of or within G protein-coupled receptor signaling pathway [PMID 11342430]